Flagellar FliJ protein (fliJ, b1942, UniProt P52613)

Organism: Escherichia coli K-12 MG1655
General function: protein transport
Specific function: The FliJ protein is a flagellar protein that affects chemotactic events. Mutations in FliJ results in failure to respond to chemotactic stimuli.

Gene Ontology:
Function: bacterial-type flagellum; bacterial-type flagellum organization; bacterial-type flagellum-dependent cell motility; chemotaxis; motor activity; plasma membrane; protein transport